Pathway figure: EGF receptor (EGFR) effects on ABC transporters
Paper: Beyond Competitive Inhibition: Regulation of ABC Transporters by Kinases and Protein-Protein Interactions as Potential Mechanisms of Drug-Drug Interactions. Rebecca R. Crawford, et al. Drug Metab Dispos. 2018 May;46(5):567-580. PMC5896366, F2
Text mining of the figure suggests these Homo sapiens genes: EGF, EGFR, PTEN, ABCG2, ABCC4, ABCB1

Caption: EGF receptor (EGFR) effects on ABC transporters. The EGFR signals through both MAPK and PI3K pathways to affect ABC transporters, differentially, at the transcriptional, translational, and post-translational levels. Following ligand binding, the EGFR dimerizes and signals through its tyrosine kinase domain to lead to the phosphorylation and activation of MEK, which in turn phosphorylates and activates ERK. ERK signaling increases the mRNA and protein expression of ABCG2, decreases the mRNA and protein expression of ABCC4, and decreases the mRNA expression of ABCB1 while preventing the degradation of ABCB1 protein by the proteasome. PI3K can also be activated downstream from EGFR tyrosine kinase activity leading to the activation of Akt. Akt signaling then increases the mRNA expression of ABCG2, ABCB1, and ABCC4, and also increases the protein expression and membrane localization of ABCG2. PI3K signaling can be inhibited by PTEN; PTEN is activated by PPARγ signaling. Pharmacological inhibitors used to elucidate this pathway have been noted at the level of their inhibition; mRNA changes induced by the ERK pathway are noted in blue, while changes induced by the Akt pathway are noted in orange.
